Role of B-RafV600E in differentiated thyroid cancer and preclinical validation of compounds against B-RafV600E
Role of B-RafV600E in differentiated thyroid cancer and preclinical validation of compounds against B-RafV600E. Carmelo Nucera, et al. Biochim Biophys Acta. ;1795(2):10.1016/j.bbcan.2009.01.003. PMC3814130, F1

(A) 14-3-3 dimers bind and retain inactive B-Raf protein in the cytosol. (B) In response to exogenous stimuli, tyrosine kinase (TK) receptors activate the G protein RAS, which in turn binds the serine-threonine kinase B-Raf after inducing a conformational change by dephosphorylating the N-terminal 14-3-3-binding sites, thus allowing its recruitment to plasma membrane. Activated B-Raf then phosphorylates (PO4−) and activates MAPKs/MAPKKs (phospho-ERK1/2), which translocate to the nucleus where they regulate chromatin remodelling and gene expression. Phospho-ERK1/2 then phosphorylates the transactivating domain of various transcription factors within the promoter region of early and delayed response genes. This process coordinates a highly interconnected and integrated cellular signaling networks that orchestrates the nuclear response to the extra-cellular microenvironment.

Automatic matches of the figure's words to Homo sapiens gene names (unchecked): MAP2K5, MAPK1, MAPK12, NRAS, MAPK8, MAP2K1, MAP2K3, MAPK11, MAPK3, MAPK14, MAPK10, MAPK13, MAPK9, MAP2K6, MAP2K7, MAP2K2, MAP2K4, KRAS, HRAS
